EC 1.14.14.18: heme oxygenase (biliverdin-producing) (BRENDA) (part 7 of 12)
Reaction: protoheme + 3 [reduced NADPH-hemoprotein reductase] + 3 O2 = Biliverdin + Fe2+ + CO + 3 [oxidized NADPH-hemoprotein reductase] + 3 H2O
Expression in Homo sapiens: down-regulated (HO-1 expression is reduced upon differentiation of cytotrophoblasts into extravillous trophoblasts. Knock down of endogenous HO-1 in BeWo cells using retroviral transduction with a miRNA adapted retroviral vector targeting human HO-1 sequence) [Bilban 2009]; up-regulated (HO-1 protein expression is strongly induced 24 h after DOX addition in the HTR-8/SVneo cell line) [Bilban 2009]; up-regulated (apoptotic cell supernatants provoke a biphasic up-regulation of HO-1. Although the first phase of HO-1 induction at 6 h is accomplished by apoptotic cell-derived sphingosine-1-phosphate acting via sphingosine-1-phosphate receptor 1, the second wave of HO-1 induction at 24 h is attributed to autocrine signaling of vascular endothelial growth factor A, whose expression and release are facilitated by sphingosine-1-phosphate) [Weis 2009]; up-regulated (low concentration of 4-hydroxy hexenal increases heme oxygenase-1 expression through activation of Nrf2 and antioxidative activity in vascular endothelial cells, overview. The induction is abolished by knockout of Nrf2) [Ishikado 2010]; down-regulated (small interfering RNA-mediated knock-down of Nrf-2 significantly inhibits surfactin-induced HO-1 expression. Inhibition of phosphoinositide 3-kinase/Akt and extracellular signal-regulated kinase significantly decreased surfactin-induced HO-1 expression, mechanism of surfactin, overview) [Park 2010]; up-regulated (surfactin, a cyclic lipopeptide produced by Bacillus subtilis, induces HO-1 mRNA and protein expression via activation of Nrf2, and PI3K/Akt and ERK, mechanism of surfactin, overview. Nrf-2 is a redox-sensitive basic-leucine zipper transcription factor) [Park 2010]; up-regulated (HO-1 activity is upregulated in response to several therapeutic treatments and is implicated in promoting tumour growth) [Rahman 2013]; up-regulated (HO-1 expression is chemically induced by cobalt protoporphyrin-IX in HEK293 T-RExTM Nox4 cells resulting in downregulation of NADPH oxidase Nox4 activity) [Rousset 2013]; down-regulated (lipopolysaccharide downregulates isoform HO-1 in primary human peripheral blood mononuclear cells, CD14+ monocytes, macrophages, dendritic cells, and granulocytes) [Dorresteijn 2015]; up-regulated (lipopolysaccharide upregulates isoform HO-1 in human monocytic leukemia cell lines. Bach1 is a critical transcriptional repressor of isoform HO-1) [Dorresteijn 2015]; up-regulated (21 h treatment with 0.05-0.2 mM docosahexaenoic acid enhances isoform HO-1 expression through transcriptional regulation in human cancer cells. Docosahexaenoic acid induces Bach1 protein degradation, thereby enhancing the transcriptional factor Nrf2-mediated isoform HO-1 gene transcription) [Wang 2014a]
Expression in Homo sapiens: up-regulated (systemic enzyme levels are dramatically increased in individuals with active pulmonary and extra-pulmonary tuberculosis and particularly those with bilateral lung lesions and elevated bacillary loads in sputum) [Andrade 2013]; up-regulated (oxidative stress promotes enzyme up-regulation) [Barone 2014]; HO-1 expression is induced by cobalt protoporphyrin and andrographolide (up-regulated) [Tseng 2016]
Localisation in Homo sapiens: microsome [Schacter 1978, Matasek 1988, Iyer 2007, Jeong 2007, Lee 2007]; membrane (recombinant heme oxygenase-2 expressed in Escherichia coli) [Ishikawa 1995]; endoplasmic reticulum [Huber 2007, Lee 2007]; membrane [Huber 2007, Huber III 2008, Sorrenti 2012]; membrane (presence of the membrane-spanning region on HO-1 is required for efficient membrane incorporation, which is achieved after a 2 h preincubation period at room temperature) [Huber 2009]
Source tissue in Homo sapiens: brain [Schacter 1978, Barone 2014]; heart [Schacter 1978]; kidney [Schacter 1978, Matasek 1988]; liver [Schacter 1978]; lung [Schacter 1978]; macrophage (peritoneal, alveolar) [Schacter 1978]; marrow [Schacter 1978]; small intestine mucosa [Schacter 1978]; spleen [Schacter 1978, Vlahakis 2006, Iyer 2007, Rahman 2013]; rheumatoid arthritis fibroblast-like synoviocyte [Muz 2008]; synovial tissue (obtained from the knee joints at the time of joint surgery or synovectomy, performed as a normal part of clinical care, from 20 rheumatoid arthritis patients, HO-1 expression analysis) [Muz 2008]; Hep-G2 cell [Joung 2007, Jeong 2007, Hagiya 2008]; smooth muscle cell [Kroenke 2007]; vascular endothelial cell [Kroenke 2007, Ishikado 2010]; endothelial cell [Lin 2008a, Kim 2007a, Chen 2007a, Kivelae 2008]; HUVEC cell (i.e. human umbilical vein endothelial cell) [Lin 2008a, Chen 2007a]; umbilical vein [Lin 2008a, Chen 2007a]; monocyte [Ogborne 2008, Dorresteijn 2015]; THP-1 cell (a monocytic leukaemia cell line) [Ogborne 2008]; MDA-MB-231 cell (a breast carcinoma) [Nowis 2008]; MDAH-2774 cell (an ovarian carcinoma cell line) [Nowis 2008]; MiaPaCa-2 cell (a pancreatic cancer cell line) [Nowis 2008]; germ cell [Kinobe 2008]; leukocyte [Kinobe 2008]; liver (high activity) [Kinobe 2008]; neuron [Kinobe 2008]; spleen (high activity) [Kinobe 2008]; Hep-G2 cell (Hep-G2 cell line C34) [Wen 2008]; hepatocyte (HCV-infected liver biopsies and core protein-expressing hepatocytes show diminished levels of heme oxygenase-1) [Wen 2008]; Huh-7 cell [Wen 2008]; liver (HO-1 is expressed primarily in Kupffer cells, HCV-infected liver biopsies and core protein-expressing hepatocytes show diminished levels of heme oxygenase-1) [Wen 2008]; HUVEC (i.e, human umbilical vein endothelial cells) [Kim 2007a]; aortic smooth muscle cell [Pae 2007]; melanoma cell (quantitative HO-1 expression analysis) [Frank 2007]; WM-451Lu cell (quantitative HO-1 expression analysis) [Frank 2007]; epidermis [Gruber 2007]; fibroblast dermal [Gruber 2007]; keratinocyte epidermal [Gruber 2007]; skin [Gruber 2007]; HeLa cell [Lee 2007]; HT-1080 cell (a fibrosarcoma cell line) [Lee 2007]; HeLa-S3 cell [Koizumi 2007]; aorta [Lee 2008]; endothelial cell (aortic endothelial cell) [Lee 2008]; HUVEC (human umbelical vein endothelial cells, expression analysis) [Kivelae 2008]; breast carcinoma cell [Lin 2008c]; MCF-7 cell [Lin 2008c, Wang 2014a]; epithelium [Hartung 2007]; retina [Hartung 2007]; retinal pigment epithelial cell [Hartung 2007]
Source tissue in Homo sapiens: HaCaT cell [Reichard 2007]; keratinocyte [Reichard 2007]; GBM 8401 cell [Chow 2008]; glioblastoma cell [Chow 2008]; seminal plasma (activity is very low in obstructive azoospermia specimens, low in nonobstructive azoospermia, moderate in oligozoospermia while higher in normozoospermia. HO-2 expression in all studied groups whereas HO-1 is highly expressed in fertile normozoospermic group compared with other groups) [Abdel Aziz 2008]; BeWo cell (high HO-1 expression) [Bilban 2009]; cytotrophoblast (in vivo, high HO-1 expression. HO-1 protein is strongly expressed in proliferative, Ki67-positive cytotrophoblasts of cell columns. HO-1 is strongly expressed in cycling cytotrophoblasts of first trimester explant cultures) [Bilban 2009]; HTR-8/SVneo cell [Bilban 2009]; HTR-8/SVneo cell (low HO-1 expression) [Bilban 2009]; in vivo, no HO-1 expression in extravillous trophoblasts and in nonproliferating, Kip2/p57-positive extravillous trophoblasts [Bilban 2009]; trophoblast [Bilban 2009]; peripheral blood (HLA-A2/HO-1-restricted, CD8+ T cells in peripheral blood lymphocytes of cancer patients) [Andersen 2009]; macrophage [Weis 2009, Dorresteijn 2015]; umbilical vein endothelial cell (HUVECs) [Ishikado 2010]; mouth (oral tissue) [Park 2010]; brain (HO-2) [Gardner 2010]; liver (HO-1) [Gardner 2010]; spleen (HO-1) [Gardner 2010]; brain (isozyme HO-2) [Rahman 2013]; breast cancer cell [Rahman 2013]; lymph node cancer cell [Rahman 2013]; isozyme HO-2 has a wider tissue distribution than isozyme HO-1 [Rahman 2013]; pancreatic cancer cell [Rahman 2013]; prostate cancer cell [Rahman 2013]; spleen (predominant expression of isozyme HO-1) [Rahman 2013]; testis (isozyme HO-2) [Rahman 2013]; C-20/A4 cell [Rousset 2013]; chondrocyte [Rousset 2013]; HEK-293T cell [Rousset 2013]; HCT-116 cell [Lee 2014]; HT-29 cell [Lee 2014]; MRC-5 cell [Lee 2014]; dendritic cell [Dorresteijn 2015]; granulocyte [Dorresteijn 2015]; monocytic leukemia cell [Dorresteijn 2015]; peripheral blood mononuclear cell [Dorresteijn 2015]; peripheral blood mononuclear cell (CD14+) [Dorresteijn 2015]; A-2780 cell [Wang 2014a]; blood plasma [Andrade 2013]
Post-translational modification in Homo sapiens: proteolytic modification (HO-1 contains several thrombin cleavage sites, one of which is located at the C-terminus to cleave the membrane binding domain, overview) [Huber 2007]
Variants in Homo sapiens: H132A (heme oxygenase-1, 40-50% of wild-type activity) [Wilks 1996]; H132G (heme oxygenase-1, 40-50% of wild-type activity) [Wilks 1996]; H132S (heme oxygenase-1, 20% of wild-type activity) [Wilks 1996]; H20A [Wilks 2000]; R183E (in addition to product biliverdin IXalpha, mutant yields biliverdin IXdelta and traces of biliverdin IXbeta. Crystal structure reveals altered active site hydrogen bonding network) [Wang 2005]; H25A (about 10% of wild-type activity, binding activity to heme similar to wild-type) [Xia 2004]; D140A (21% activity compared to the wild type enzyme) [Wang 2006]; D140H (0.5% activity compared to the wild type enzyme) [Wang 2006]; D140K (7.1% activity compared to the wild type enzyme) [Wang 2006]; E29K (26% activity compared to the wild type enzyme) [Wang 2006]; K18A (114% activity compared to the wild type enzyme) [Wang 2006]; K18A/R183E (2% activity compared to the wild type enzyme) [Wang 2006]; K18A/Y134F/R183E (2% activity compared to the wild type enzyme) [Wang 2006]; K18E (92% activity compared to the wild type enzyme) [Wang 2006]; K18E/E29K/R183E (1.2% activity compared to the wild type enzyme) [Wang 2006]; K18E/R183E (3% activity compared to the wild type enzyme) [Wang 2006]; R183a (24% activity compared to the wild type enzyme) [Wang 2006]; R183E (2.8% activity compared to the wild type enzyme) [Wang 2006]; Y134F (76% activity compared to the wild type enzyme) [Wang 2006]; Y134F/R183E (2.8% activity compared to the wild type enzyme) [Wang 2006]; Y58A (46% activity compared to the wild type enzyme) [Wang 2006]; Y58A/D140A (13% activity compared to the wild type enzyme) [Wang 2006]; Y58F (38% activity compared to the wild type enzyme) [Wang 2006]; G139A retains about 60% of the wild type HO activity [Lad 2005]; G143H the replacement of Gly143 with His leads to the formation of a bis-histidine complex [Lad 2005]; a clinically relevant polymorphism within the HO-1 promoter critically influences its transcriptional activation by both PPAR isoforms, overview [Kroenke 2007]; R254K (site-directed mutagenesis, the exchange eliminates a thrombin cleavage site in the full-length enzyme, the mutant enzyme shows similar activity compared to the wild-type enzyme) [Huber 2007]; high-loading nanosized micelles of copoly(styrene-maleic acid)-zinc protoporphyrin with an average molecular size of 144 kDa for targeted delivery of a potent heme oxygenase inhibitor, method development, overview [Iyer 2007]; construction of deletion and/or disruption mutants of HO-1, phenotypes, overview [Kinobe 2008]
Variants in Homo sapiens: construction of deletion and/or disruption mutants of HO-2, phenotypes, overview [Kinobe 2008]; HO-1 silencing by expression of siRNA [Kim 2007a]; enzyme suppression with siRNA abolishes the cytoprotective effect of HO-1 [Jeong 2007]; enzyme downregulation by expression of HO-1 siRNA in WM451Lu cells, reverses the upregulating effect of 5-aminolevulinic acid, oerview [Frank 2007]; HO-1 expression is enhanced in BI-1 transfected cells compared to untransfected cells, phenotype, overview [Lee 2007]; construction of apo- and heme-bound truncated HO-2, lacking the three heme regulatory motifs and the membrane binding region [Bianchetti 2007]; protective effect by iron chelation in HO1-deficient fibroblasts [Chung 2008]; D140A (exhibits resolved and relaxed 2,4-dimethyldeuterohemin resonances at low pH and at high pH) [Peng 2009]; D140A (abolished activity, retains the unusual wild-type azide complex spin/orbital ground state) [Ogura 2009]; a variant of ascorbate peroxidase, W41A, which reacts slowly with tert-butyl hydroperoxide does not form the usual peroxidase compound I intermediate, but instead forms a product in which the heme is cleaved at the alpha-meso position, analogous to the heme oxygenase mechanism [Badyal 2009]; R254K (enhances protein stability during the glutathione S-transferase-tag removal procedure involving the protease thrombin) [Huber 2009]; H25A (mutation leads to an empty pocket underneath the ferric ion in the heme, leading to loss of binding iron ligand. Enzymatic activity is reduced by 90.5%. By supplementing imidazole, the HO-1 activity is restored approximately 87.5% to its normal level) [Zhou 2009]; adenovirus-mediated HO-1 transduction of Rattus norvegicus primary cardiomyocytes and H9C2 myocytes results in significant induction of VEGF expression, overview [Lin 2011]; C127A (site-directed mutagenesis of the truncated HO-2 variant lacking the membrane spanning domain, spectral properties in comparison to the wild-type HO-2, overview) [Gardner 2010]; C127A/C282A (site-directed mutagenesis of the truncated HO-2 variant lacking the membrane spanning domain, spectral properties in comparison to the wild-type HO-2, overview) [Gardner 2010]; construction of a truncated HO-2 variant lacking the membrane spanning domain, spectral properties in comparison to the wild-type HO-2, overview [Gardner 2010]; K149 (42fold increase in Km values for cytochrome P450 reductase) [Spencer 2014]; K169A (22fold increase in Km values for cytochrome P450 reductase) [Spencer 2014]
Variants in Homo sapiens: L201A (3fold increase in Km values for cytochrome P450 reductase) [Spencer 2014]; R87A (1.3fold increase in Km values for cytochrome P450 reductase) [Spencer 2014]; H25M/E29A (mutant retains activity) [Sigala 2016]; H25R (crystallization analysis) [Sigala 2016]; H25R/E29A (mutant retains activity) [Sigala 2016]; a variant of Hmox1 lacking the C-terminal heme regulatory domain exhibits the same specific activity as one containing both the catalytic core and heme regulatory domain. A truncated variant containing only the heme regulatory region binds but cannot oxidize heme [Davydov 2016]
Subunits in Homo sapiens: x * 32000, kidney heme oxygenase, immunoblot [Matasek 1988]; x * 36000, recombinant heme oxygenase-2, SDS-PAGE [Ishikawa 1995]; x * 30500, SDS-PAGE [Xia 2004]; x * 32000, recombinant mutant R254K, SDS-PAGE [Huber 2007]; the C-terminal 23 amino acids are essential for maximal catalytic activity [Huber 2007]; structure-function analysis [Bianchetti 2007]; x * 28000, wild-type and mutant, SDS-PAGE [Zhou 2009]; structure comparisons, overview [Unno 2012]; x * 32000, isozyme HO-1 [Rahman 2013]; x * 36500, isozyme HO-2 [Rahman 2013]; structure comparison of isozymes HO-1 and HO-2, overview. Both apo- and holoenzymes contain a hydrogen-bond network involving Asn210, Arg136, as well as a second level of residues, which includes Tyr58 and Tyr114 to stabilize the position of the catalytically critical Asp140 residue for HO-1 and Asp160 for HO-2. Structure-activity relationship analysis [Rahman 2013]; x * 32000, SDS-PAGE [Barone 2014]
Molecular weight in Homo sapiens: 32000 Da (x * 32000, kidney heme oxygenase, immunoblot) [Matasek 1988]; 36000 Da (x * 36000, recombinant heme oxygenase-2, SDS-PAGE) [Ishikawa 1995]; 30500 Da (x * 30500, SDS-PAGE) [Xia 2004]; 32000 Da (SDS-PAGE) [Hu 2007]; 32000 Da (x * 32000, recombinant mutant R254K, SDS-PAGE) [Huber 2007]; 28000 Da (x * 28000, wild-type and mutant, SDS-PAGE) [Zhou 2009]; 32000 Da (x * 32000, isozyme HO-1) [Rahman 2013]; 36500 Da (x * 36500, isozyme HO-2) [Rahman 2013]
pH optimum in Homo sapiens: 8.5 [Hu 2007]; 7.4 (assay at) [Joung 2007, Huber 2007, Jeong 2007, Pae 2007, Sorrenti 2012]; 7 (assay at) [Lee 2007]
pH range in Homo sapiens: 7-9 (binding capacity increases with the increasing pH from 7 to 9) [Hu 2007]
Temperature optimum in Homo sapiens: 37 °C (assay at) [Schacter 1978, Joung 2007, Huber 2007, Jeong 2007, Pae 2007, Lee 2007, Sorrenti 2012]
pH stability in Homo sapiens: 6-6.5 (truncated HO-1 does not bind on the adsorbent at low pH 6 and 6.5) [Hu 2007]; 10.3 (sequential Ni-Ni+1 connections for Ile57-Ala60, His84-Lys86, Leu93-Trp96, and Leu164-Phe167 can be observed even at pH 10.3, with chemical shift similar to those for heme oxygenase-2,4-dimethyldeuterohemin-H2O) [Peng 2009]
Thermal stability in Homo sapiens: 4 °C (several hours) [Schacter 1978]
Storage in Homo sapiens: -80°C [Huber 2009]

References:
[Schacter 1978] Schacter, B.A. Assay of microsomal heme oxygenase in liver and spleen (1978), Methods Enzymol., 52, 367-372.
[Matasek 1988] Matasek, P.; Solangi, K.; Goodman, A.I.; Levere, R.D.; Chernick, R.J.; Abraham, N.G. Properties of human kidney heme oxygenase: inhibition by synthetic heme analogues and metalloporphyrins (1988), Biochem. Biophys. Res. Commun., 157, 480-487.
[Ishikawa 1995] Ishikawa, K.; Takeuchi, N.; Takahashi, S.; Matera, K.M.; Sato, M.; Shibahara, S.; Rousseau, D.L.; Ikeda-Saito, M.; Yoshida, T. Heme oxygenase-2. Properties of the heme complex of the purified tryptic fragment of recombinant human heme oxygenase-2 (1995), J. Biol. Chem., 270, 6345-6350.
[Wilks 1996] Wilks, A.; de Montellano, P.R.O.; Sun, J.; Loehr, T.M. Heme oxygenase (HO-1): His-132 stabilizes a distal water ligand and assists catalysis (1996), Biochemistry, 35, 930-936.
[Wilks 2000] Wilks, A.; Moenne-Loccoz, P. Identification of the proximal ligand His-20 in heme oxygenase (Hmu O) from Corynebacterium diphtheriae. Oxidative cleavage of the heme macrocycle does not require the proximal histidine (2000), J. Biol. Chem., 275, 11686-11692.
[Wang 2005] Wang, J.; Lad, L.; Poulos, T.L.; Ortiz de Montellano, P.R. Regiospecificity determinants of human heme oxygenase: differential NADPH- and ascorbate-dependent heme cleavage by the R183E mutant (2005), J. Biol. Chem., 280, 2797-2806.
[Xia 2004] Xia, Z.W.; Zhou, W.P.; Cui, W.J.; Zhang, X.H.; Shen, Q.X.; Li, Y.Z.; Yu, S.C. Structure prediction and activity analysis of human heme oxygenase-1 and its mutant (2004), World J. Gastroenterol., 10, 2352-2356.
[Wang 2006] Wang, J.; Evans, J.P.; Ogura, H.; La Mar, G.N.; Ortiz de Montellano, P.R. Alteration of the regiospecificity of human heme oxygenase-1 by unseating of the heme but not disruption of the distal hydrogen bonding network (2006), Biochemistry, 45, 61-73.
[Hu 2007] Hu, H.B.; Wang, W.; Han, L.; Zhou, W.P.; Zhang, X.H. An improved method for purification of recombinant truncated heme oxygenase-1 by expanded bed adsorption and gel filtration (2007), Bioprocess Biosyst. Eng., 30, 87-90.
[Lad 2005] Lad, L.; Koshkin, A.; de Montellano, P.R.; Poulos, T.L. Crystal structures of the G139A, G139A-NO and G143H mutants of human heme oxygenase-1. A finely tuned hydrogen-bonding network controls oxygenase versus peroxidase activity (2005), J. Biol. Inorg. Chem., 10, 138-146.
[Vlahakis 2006] Vlahakis, J.Z.; Kinobe, R.T.; Bowers, R.J.; Brien, J.F.; Nakatsu, K.; Szarek, W.A. Imidazole-dioxolane compounds as isozyme-selective heme oxygenase inhibitors (2006), J. Med. Chem., 49, 4437-4441.
[Muz 2008] Muz, B.; Kontny, E.; Marcinkiewicz, J.; Maslinski, W. Heme oxygenase-1 participates in the anti-inflammatory activity of taurine chloramine (2008), Amino Acids, 35, 397-402.
[Joung 2007] Joung, E.J.; Li, M.H.; Lee, H.G.; Somparn, N.; Jung, Y.S.; Na, H.K.; Kim, S.H.; Cha, Y.N.; Surh, Y.J. Capsaicin induces heme oxygenase-1 expression in HepG2 cells via activation of PI3K-Nrf2 signaling: NAD(P)H:quinone oxidoreductase as a potential target (2007), Antioxid. Redox Signal., 9, 2087-2098.
[Kroenke 2007] Kroenke, G.; Kadl, A.; Ikonomu, E.; Blueml, S.; Fuernkranz, A.; Sarembock, I.J.; Bochkov, V.N.; Exner, M.; Binder, B.R.; Leitinger, N. Expression of heme oxygenase-1 in human vascular cells is regulated by peroxisome proliferator-activated receptors (2007), Arterioscler. Thromb. Vasc. Biol., 27, 1276-1282.
[Lin 2008a] Lin, C.C.; Liu, X.M.; Peyton, K.; Wang, H.; Yang, W.C.; Lin, S.J.; Durante, W. Far infrared therapy inhibits vascular endothelial inflammation via the induction of heme oxygenase-1 (2008), Arterioscler. Thromb. Vasc. Biol., 28, 739-745.
[Ogborne 2008] Ogborne, R.M.; Rushworth, S.A.; OConnell, M.A. Epigallocatechin activates haem oxygenase-1 expression via protein kinase Cdelta and Nrf2 (2008), Biochem. Biophys. Res. Commun., 373, 584-588.
[Huber 2007] Huber, W.J.; Backes, W.L. Expression and characterization of full-length human heme oxygenase-1: the presence of intact membrane-binding region leads to increased binding affinity for NADPH cytochrome P450 reductase (2007), Biochemistry, 46, 12212-12219.
[Iyer 2007] Iyer, A.K.; Greish, K.; Fang, J.; Murakami, R.; Maeda, H. High-loading nanosized micelles of copoly(styrene-maleic acid)-zinc protoporphyrin for targeted delivery of a potent heme oxygenase inhibitor (2007), Biomaterials, 28, 1871-1881.
[Nowis 2008] Nowis, D.; Bugajski, M.; Winiarska, M.; Bil, J.; Szokalska, A.; Salwa, P.; Issat, T.; Was, H.; Jozkowicz, A.; Dulak, J.; Stoklosa, T.; Golab, J. Zinc protoporphyrin IX, a heme oxygenase-1 inhibitor, demonstrates potent antitumor effects but is unable to potentiate antitumor effects of chemotherapeutics in mice (2008), BMC Cancer, 8, 197.
[Kinobe 2008] Kinobe, R.T.; Dercho, R.A.; Nakatsu, K. Inhibitors of the heme oxygenase - carbon monoxide system: on the doorstep of the clinic? (2008), Can. J. Physiol. Pharmacol., 86, 577-599.
[Wen 2008] Wen, F.; Brown, K.E.; Britigan, B.E.; Schmidt, W.N. Hepatitis C core protein inhibits induction of heme oxygenase-1 and sensitizes hepatocytes to cytotoxicity (2008), Cell Biol. Toxicol., 24, 175-188.
[Kim 2007a] Kim, K.M.; Pae, H.O.; Zheng, M.; Park, R.; Kim, Y.M.; Chung, H.T. Carbon monoxide induces heme oxygenase-1 via activation of protein kinase R-like endoplasmic reticulum kinase and inhibits endothelial cell apoptosis triggered by endoplasmic reticulum stress (2007), Circ. Res., 101, 919-927.
[Jeong 2007] Jeong, G.S.; Pae, H.O.; Jeong, S.O.; Kim, Y.C.; Kwon, T.O.; Lee, H.S.; Kim, N.S.; Park, S.D.; Chung, H.T. The alpha-methylene-gamma-butyrolactone moiety in dehydrocostus lactone is responsible for cytoprotective heme oxygenase-1 expression through activation of the nuclear factor E2-related factor 2 in HepG2 cells (2007), Eur. J. Pharmacol., 565, 37-44.
[Pae 2007] Pae, H.O.; Jeong, G.S.; Jeong, S.O.; Kim, H.S.; Kim, S.A.; Kim, Y.C.; Yoo, S.J.; Kim, H.D.; Chung, H.T. Roles of heme oxygenase-1 in curcumin-induced growth inhibition in rat smooth muscle cells (2007), Exp. Mol. Med., 39, 267-277.
[Chen 2007a] Chen, N.; Shao, W.; Lv, P.; Zhang, S.; Chen, Y.; Zhu, L.; Lu, Y.; Shen, Y. Hemin-induced Erk1/2 activation and heme oxygenase-1 expression in human umbilical vein endothelial cells (2007), Free Radic. Res., 41, 990-996.
[Frank 2007] Frank, J.; Lornejad-Schaefer, M.R.; Schoeffl, H.; Flaccus, A.; Lambert, C.; Biesalski, H.K. Inhibition of heme oxygenase-1 increases responsiveness of melanoma cells to ALA-based photodynamic therapy (2007), Int. J. Oncol., 31, 1539-1545.
[Gruber 2007] Gruber, F.; Oskolkova, O.; Leitner, A.; Mildner, M.; Mlitz, V.; Lengauer, B.; Kadl, A.; Mrass, P.; Kroenke, G.; Binder, B.R.; Bochkov, V.N.; Leitinger, N.; Tschachler, E. Photooxidation generates biologically active phospholipids that induce heme oxygenase-1 in skin cells (2007), J. Biol. Chem., 282, 16934-16941.
[Lee 2007] Lee, G.H.; Kim, H.K.; Chae, S.W.; Kim, D.S.; Ha, K.C.; Cuddy, M.; Kress, C.; Reed, J.C.; Kim, H.R.; Chae, H.J. Bax inhibitor-1 regulates endoplasmic reticulum stress-associated reactive oxygen species and heme oxygenase-1 expression (2007), J. Biol. Chem., 282, 21618-21628.
[Bianchetti 2007] Bianchetti, C.M.; Yi, L.; Ragsdale, S.W.; Phillips, G.N. Comparison of apo- and heme-bound crystal structures of a truncated human heme oxygenase-2 (2007), J. Biol. Chem., 282, 37624-37631.
[Koizumi 2007] Koizumi, S.; Gong, P.; Suzuki, K.; Murata, M. Cadmium-responsive element of the human heme oxygenase-1 gene mediates heat shock factor 1-dependent transcriptional activation (2007), J. Biol. Chem., 282, 8715-8723.
[Hagiya 2008] Hagiya, Y.; Adachi, T.; Ogura, S.; An, R.; Tamura, A.; Nakagawa, H.; Okura, I.; Mochizuki, T.; Ishikawa, T. Nrf2-dependent induction of human ABC transporter ABCG2 and heme oxygenase-1 in HepG2 cells by photoactivation of porphyrins: biochemical implications for cancer cell response to photodynamic therapy (2008), J. Exp. Ther. Oncol., 7, 153-167.
[Lee 2008] Lee, S.; Li, R.; Kim, B.; Palvolgyi, R.; Ho, T.; Yang, Q.Z.; Xu, J.; Szeto, W.L.; Honda, H.; Berliner, J.A. Ox-PAPC activation of plasma membrane electron transport (PMET) system increases expression of heme oxygenase 1 (HO-1) in human aortic endothelial cell (HAEC) (2008), J. Lipid Res., 50, 265-274.
[Kivelae 2008] Kivelae, A.M.; Kansanen, E.; Jyrkkaenen, H.K.; Nurmi, T.; Ylae-Herttuala, S.; Levonen, A.L. Enterolactone induces heme oxygenase-1 expression through nuclear factor-E2-related factor 2 activation in endothelial cells (2008), J. Nutr., 138, 1263-1268.
[Chung 2008] Chung, H.T.; Choi, B.M.; Kwon, Y.G.; Kim, Y.M. Interactive relations between nitric oxide (NO) and carbon monoxide (CO): heme oxygenase-1/CO pathway is a key modulator in NO-mediated antiapoptosis and anti-inflammation (2008), Methods Enzymol., 441, 329-338.
[Lin 2008c] Lin, C.W.; Shen, S.C.; Hou, W.C.; Yang, L.Y.; Chen, Y.C. Heme oxygenase-1 inhibits breast cancer invasion via suppressing the expression of matrix metalloproteinase-9 (2008), Mol. Cancer Ther., 7, 1195-1206.
[Hartung 2007] Hartung, R.; Parapuram, S.K.; Ganti, R.; Hunt, D.M.; Chalam, K.V.; Hunt, R.C. Vitreous induces heme oxygenase-1 expression mediated by transforming growth factor-beta and reactive oxygen species generation in human retinal pigment epithelial cells (2007), Mol. Vis., 13, 66-78.
[Reichard 2007] Reichard, J.F.; Motz, G.T.; Puga, A. Heme oxygenase-1 induction by NRF2 requires inactivation of the transcriptional repressor BACH1 (2007), Nucleic Acids Res., 35, 7074-7086.
[Chow 2008] Chow, J.M.; Huang, G.C.; Lin, H.Y.; Shen, S.C.; Yang, L.Y.; Chen, Y.C. Cytotoxic effects of metal protoporphyrins in glioblastoma cells: roles of albumin, reactive oxygen species, and heme oxygenase-1 (2008), Toxicol. Lett., 177, 97-107.
[Huber III 2008] Huber III, W.; Backes, W. Quantitation of heme oxygenase 1: Heme titration increases yield of purified protein (2008), Anal. Biochem., 373, 167-169.
[Abdel Aziz 2008] Abdel Aziz, M.T.; Mostafa, T.; Roshdy, N.; Hosni, H.; Rashed, L.; Sabry, D.; Abdel Nasser, T.; Abdel Azim, O.; Abdel Gawad, O. Heme oxygenase enzyme activity in human seminal plasma of fertile and infertile males (2008), Andrologia, 40, 292-297.
[Peng 2009] Peng, D.; Ogura, H.; Zhu, W.; Ma, L.H.; Evans, J.P.; Ortiz de Montellano, P.R.; La Mar, G.N. Coupling of the distal hydrogen bond network to the exogenous ligand in substrate-bound, resting state human heme oxygenase (2009), Biochemistry, 48, 11231-11242.
[Ogura 2009] Ogura, H.; Evans, J.P.; Peng, D.; Satterlee, J.D.; Ortiz de Montellano, P.R.; La Mar, G.N. The orbital ground state of the azide-substrate complex of human heme oxygenase is an indicator of distal H-bonding: implications for the enzyme mechanism (2009), Biochemistry, 48, 3127-3137.
[Badyal 2009] Badyal, S.K.; Eaton, G.; Mistry, S.; Pipirou, Z.; Basran, J.; Metcalfe, C.L.; Gumiero, A.; Handa, S.; Moody, P.C.; Raven, E.L. Evidence for heme oxygenase activity in a heme peroxidase (2009), Biochemistry, 48, 4738-4746.
[Huber 2009] Huber, W.J.; Marohnic, C.C.; Peters, M.; Alam, J.; Reed, J.R.; Masters, B.S.; Backes, W.L. Measurement of membrane-bound human heme oxygenase-1 activity using a chemically defined assay system (2009), Drug Metab. Dispos., 37, 857-864.
[Bilban 2009] Bilban, M.; Haslinger, P.; Prast, J.; Klinglmueller, F.; Woelfel, T.; Haider, S.; Sachs, A.; Otterbein, L.E.; Desoye, G.; Hiden, U.; Wagner, O.; Knoefler, M. Identification of novel trophoblast invasion-related genes: heme oxygenase-1 controls motility via peroxisome proliferator-activated receptor gamma (2009), Endocrinology, 150, 1000-1013.
[Zhou 2009] Zhou, W.P.; Zhong, W.W.; Zhang, X.H.; Ding, J.P.; Zhang, Z.L.; Xia, Z.W. Comparison of the crystal structure and function to wild-type and His25Ala mutant human heme oxygenase-1 (2009), Int. J. Mol. Med., 23, 379-387.
[Andersen 2009] Andersen, M.H.; Sorensen, R.B.; Brimnes, M.K.; Svane, I.M.; Becker, J.C.; thor Straten, P. Identification of heme oxygenase-1-specific regulatory CD8+ T cells in cancer patients (2009), J. Clin. Invest., 119, 2245-2256.
[Weis 2009] Weis, N.; Weigert, A.; von Knethen, A.; Bruene, B. Heme oxygenase-1 contributes to an alternative macrophage activation profile induced by apoptotic cell supernatants (2009), Mol. Biol. Cell, 20, 1280-1288.
[Ishikado 2010] Ishikado, A.; Nishio, Y.; Morino, K.; Ugi, S.; Kondo, H.; Makino, T.; Kashiwagi, A.; Maegawa, H. Low concentration of 4-hydroxy hexenal increases heme oxygenase-1 expression through activation of Nrf2 and antioxidative activity in vascular endothelial cells (2010), Biochem. Biophys. Res. Commun., 402, 99-104.
[Park 2010] Park, S.Y.; Kim, Y.H.; Kim, E.K.; Ryu, E.Y.; Lee, S.J. Heme oxygenase-1 signals are involved in preferential inhibition of pro-inflammatory cytokine release by surfactin in cells activated with Porphyromonas gingivalis lipopolysaccharide (2010), Chem. Biol. Interact., 188, 437-445.
[Lin 2011] Lin, H.H.; Lai, S.C.; Chau, L.Y. Heme oxygenase-1/carbon monoxide induces vascular endothelial growth factor expression via p38 kinase-dependent activation of Sp1 (2011), J. Biol. Chem., 286, 3829-3838.
[Gardner 2010] Gardner, J.D.; Yi, L.; Ragsdale, S.W.; Brunold, T.C. Spectroscopic insights into axial ligation and active-site H-bonding in substrate-bound human heme oxygenase-2 (2010), J. Biol. Inorg. Chem., 15, 1117-1127.
[Sorrenti 2012] Sorrenti, V.; Guccione, S.; Di Giacomo, C.; Modica, M.N.; Pittala, V.; Acquaviva, R.; Basile, L.; Pappalardo, M.; Salerno, L. Evaluation of imidazole-based compounds as heme oxygenase-1 inhibitors (2012), Chem. Biol. Drug Des., 80, 876-886.
[Unno 2012] Unno, M.; Matsui, T.; Ikeda-Saito, M. Crystallographic studies of heme oxygenase complexed with an unstable reaction intermediate, verdoheme (2012), J. Inorg. Biochem., 113, 102-109.
[Rahman 2013] Rahman, M.N.; Vukomanovic, D.; Vlahakis, J.Z.; Szarek, W.A.; Nakatsu, K.; Jia, Z. Structural insights into human heme oxygenase-1 inhibition by potent and selective azole-based compounds (2013), J. R. Soc. Interface, 10, 20120697.
[Rousset 2013] Rousset, F.; Nguyen, M.V.; Grange, L.; Morel, F.; Lardy, B. Heme oxygenase-1 regulates matrix metalloproteinase MMP-1 secretion and chondrocyte cell death via Nox4 NADPH oxidase activity in chondrocytes (2013), PLoS ONE, 8, e66478.
[Lee 2014] Lee, P.J.; Shin, I.; Seo, S.Y.; Kim, H.; Kim, H.P. Upregulation of both heme oxygenase-1 and ATPase inhibitory factor 1 renders tumoricidal activity by synthetic flavonoids via depleting cellular ATP (2014), Bioorg. Med. Chem. Lett., 24, 4845-4849.
[Dorresteijn 2015] Dorresteijn, M.J.; Paine, A.; Zilian, E.; Fenten, M.G.; Frenzel, E.; Janciauskiene, S.; Figueiredo, C.; Eiz-Vesper, B.; Blasczyk, R.; Dekker, D.; Pennings, B.; Scharstuhl, A.; Smits, P.; Larmann, J.; Theilmeier, G.; van der Hoeven, J.G.; Wagener, F.A.; Pickkers, P.; Immenschuh, S. Cell-type-specific downregulation of heme oxygenase-1 by lipopolysaccharide via Bach1 in primary human mononuclear cells (2015), Free Radic. Biol. Med., 78, 224-232.
[Wang 2014a] Wang, S.; Hannafon, B.N.; Wolf, R.F.; Zhou, J.; Avery, J.E.; Wu, J.; Lind, S.E.; Ding, W.Q. Characterization of docosahexaenoic acid (DHA)-induced heme oxygenase-1 (HO-1) expression in human cancer cells: the importance of enhanced BTB and CNC homology 1 (Bach1) degradation (2014), J. Nutr. Biochem., 25, 515-525.
[Andrade 2013] Andrade, B.B.; Pavan Kumar, N.; Mayer-Barber, K.D.; Barber, D.L.; Sridhar, R.; Rekha, V.V.; Jawahar, M.S.; Nutman, T.B.; Sher, A.; Babu, S. Plasma heme oxygenase-1 levels distinguish latent or successfully treated human tuberculosis from active disease (2013), PLoS ONE, 8, e62618.
[Spencer 2014] Spencer, A.L.; Bagai, I.; Becker, D.F.; Zuiderweg, E.R.; Ragsdale, S.W. Protein/protein interactions in the mammalian heme degradation pathway heme oxygenase-2, cytochrome P450 reductase, and biliverdin reductase (2014), J. Biol. Chem., 289, 29836-29858 .
[Barone 2014] Barone, E.; Di Domenico, F.; Mancuso, C.; Butterfield, D. The Janus face of the heme oxygenase/biliverdin reductase system in Alzheimer disease Its time for reconciliation (2014), Neurobiol. Dis., 62, 144-159 .
[Sigala 2016] Sigala, P.A.; Morante, K.; Tsumoto, K.; Caaveiro, J.M.; Goldberg, D.E. In-cell enzymology to probe His-heme ligation in heme oxygenase catalysis (2016), Biochemistry, 55, 4836-4849 .
[Davydov 2016] Davydov, R.; Fleischhacker, A.S.; Bagai, I.; Hoffman, B.M.; Ragsdale, S.W. Comparison of the mechanisms of heme hydroxylation by heme oxygenases-1 and -2 Kinetic and cryoreduction studies (2016), Biochemistry, 55, 62-68 .
[Tseng 2016] Tseng, C.K.; Lin, C.K.; Wu, Y.H.; Chen, Y.H.; Chen, W.C.; Young, K.C.; Lee, J.C. Human heme oxygenase 1 is a potential host cell factor against dengue virus replication (2016), Sci. Rep., 6, 32176 .